hs4 enhancer complex (slow migrating complex)
Homo sapiens, CORUM

Functions: DNA binding; nucleus; regulation of DNA-templated transcription; canonical NF-kappaB signal transduction; B cell differentiation; negative regulation of apoptotic process; regulation of RNA biosynthetic process
Disease: This complex was observed only in patients with diffuse large B cell lymphoma (DLBCA).
Cell line: B-cell
Purification: anti bait coimmunoprecipitation; chromatin immunoprecipitation assay; electrophoretic mobility supershift assay
Reference: PMID 14707079

Subunits (2):
- RELB (RELB proto-oncogene, NF-kB subunit): Transcription factor RelB
- YY1 (YY1 transcription factor): Transcriptional repressor protein YY1
